BIRC2: pathway-derived functional interactions
Reactome functional interaction network. Organism: Homo sapiens.

- BIRC2 acts on [activation, catalysis, inhibition, same complex, shared input] CYLD, TNFAIP3.
- BIRC2 acts on [activation, same complex, shared input] OPTN.
- BIRC2 acts on [activation] RACK1.
- BIRC2 acts on [catalysis] CD14, LY96, TICAM1, TICAM2, TLR3, TLR4.
- BIRC2 acts on and is acted on by [activation, catalysis, same complex, same reaction, shared input] TNF, TNFRSF1A, TRADD, TRAF2.
- BIRC2 acts on and is acted on by [activation, catalysis, same complex, shared input] MAP3K14, SPATA2, TRAF3.
- BIRC2 acts on and is acted on by [catalysis, same complex, same reaction, shared input] BIRC3.
- BIRC2 acts on and is acted on by [catalysis, same complex, shared input] RBCK1, RNF31, SHARPIN.
- BIRC2 inhibits (-) [inhibition, same complex, shared input] DIABLO.
- BIRC2 inhibits (-) [inhibition, same reaction] CYCS.
- BIRC2 inhibits (-) [inhibition] CASP7.
- BIRC2 inhibits (-) and is acted on by [activation, inhibition] CASP1, CASP10, CASP2, CASP8, CFLAR, FADD, FAS, FASLG, GZMB.
- BIRC2 inhibits (-) and is acted on by [catalysis, inhibition] CASP3.
- BIRC2 is acted on by [activation, catalysis, inhibition, same complex, same reaction, shared input] RIPK1.
- BIRC2 is acted on by [activation, inhibition] APAF1, CASP9.
- BIRC2 is acted on by [activation, same complex, shared input] CLIP3, TRAF1.
- BIRC2 is acted on by [activation] TNFRSF10A, TNFRSF10B, TNFSF10.
- BIRC2 is acted on by [catalysis, same complex, shared input] TAX1BP1.
- BIRC2 is acted on by [catalysis] ADRM1, PSMA1, PSMA2, PSMA3, PSMA4, PSMA5, PSMA6, PSMA7, PSMB1, PSMB2, PSMB3, PSMB4, PSMB5, PSMB6, PSMB7, PSMC1, PSMC2, PSMC3, PSMC4, PSMC5, PSMC6, PSMD1, PSMD11, PSMD12, PSMD13, PSMD14, PSMD2, PSMD3, PSMD6, PSMD7, PSMD8, SEM1.
- BIRC2 is acted on by [expression control] CTCF, ETS1, JUND, NFKB1, RELA, SPI1.
- BIRC2 is functionally linked, without direction, to [activation, inhibition, same complex, shared input] CHUK, IKBKB, IKBKG.
- BIRC2 is functionally linked, without direction, to [catalysis, inhibition, same complex, shared input] RPS27A, UBA52, UBB, UBC.
- BIRC2 is functionally linked, without direction, to [catalysis, inhibition, shared input] UBE2L3.
- BIRC2 is functionally linked, without direction, to [same complex, same reaction, shared input] CD40, CD40LG, LTA, LTB, LTBR, TNFRSF11A, TNFRSF12A, TNFRSF13C, TNFRSF1B, TNFSF11, TNFSF12, TNFSF13B, TNFSF14.
- BIRC2 is functionally linked, without direction, to [same complex, shared input] IKBKE, MAP3K7, TAB1, TAB2, TAB3, TBK1, USP19.
- BIRC2 is functionally linked, without direction, to [same complex] UBE2D1, UBE2D2, UBE2D3.
- BIRC2 is functionally linked, without direction, to [same reaction] MIB2, OGT, RIPK3, STUB1, XIAP.